KRI1 (Homo sapiens): relations recorded in Comparative Toxicogenomics Database
Gene-to-gene relations here were derived automatically, often by joining two papers through a shared chemical. They need not mean that one gene acts on the other.

KRI1 has its state changed by OGA.
KRI1 is affected by FR900359 [PMID 37730182]; acrolein [PMID 32699268]; acrylamide [PMID 32763439]; aflatoxin B1 [PMID 22100608]; alpha-pinene [PMID 32699268]; bortezomib [PMID 20977926]; copper(II) sulfate [PMID 19549813]; diazinon [PMID 22964155]; dicrotophos [PMID 28302478]; enzyme inhibitor [PMID 23301498]; ethyl methanesulfonate [PMID 23649840]; hydrogen peroxide [PMID 20044591]; ivermectin [PMID 32959892]; menadione [PMID 20044591]; ozone [PMID 32699268]; ribonucleotide; volatile organic compound [PMID 32699268].